7-O-methylmyricetin (cpd34859) in ModelSEED biochemistry

formula C16H11O8, charge -1, mass 332.266; SMILES COc1cc(O)c2c(=O)c([O-])c(-c3cc(O)c(O)c(O)c3)oc2c1; InChIKey BDZXSHDKBKYQKJ-UHFFFAOYSA-M

Synonyms: myricetin 7-O-methyl ether

MetaCyc CPD-14933

Formed in:
- S-Adenosyl-L-methionine + Myricetin <=> S-Adenosyl-homocysteine + H+ + 7-O-methylmyricetin (rxn47600)
Consumed in:
- S-Adenosyl-L-methionine + 7-O-methylmyricetin <=> S-Adenosyl-homocysteine + H+ + 3,7-dimethylmyricetin (rxn41593)
- S-Adenosyl-L-methionine + 7-O-methylmyricetin <=> S-Adenosyl-homocysteine + H+ + 7,4'-dimethylmyricetin (rxn42305)